Possible Homo sapiens genes, matched automatically to the figure's text: TH, DBH, CYB561, PNMT
Possible Mus musculus genes, matched automatically to the figure's text: Th, Dbh, Cyb561, Pnmt, bh

Caption: The site of action is the chromaffin cell and vesicle. Tyrosine is taken up by the cell, where it is enzymatically converted by tyrosine hydroxylase (TH) to L-DOPA (rate-limiting reaction). L DOPA is then converted to dopamine by aromatic L-amino acid decarboxylase (AADC) and the dopamine is rapidly transported by vesicular monoamine transporter (VMAT) inside the vesicle, where it is converted by dopamine β-hydroxylase (DβH) with ascorbic acid (ASC) as cofactor and resulting in norepinephrine and dehydroascorbate (DHA). Norepinephrine is transported outside the vesicle by VMAT, where it is converted to epinephrine by cytosolic phenylethanolamine N-methyltransferase (PNMT). Dehydroascorbate inside the vesicle is reduced to ascorbic acid by CYB561, which itself becomes oxidized. CYB561 is then reduced by cytosolic ascorbic acid, completing the cycle.
Paper: Mutations in CYB561 Causing a Novel Orthostatic Hypotension Syndrome. Maarten P. van den Berg, et al. Circ Res. ;122(6):846-854. PMC5924476, F1
Pathway figure: Mutations in CYB561 Causing a Novel Orthostatic Hypotension Syndrome
